Organism: Homo sapiens

Complexes listed under this subunit:
1. [this subunit] x3 [PDB; PDB:7fch, PDB:6kn9]
2. [this subunit], IL18R1 [CellChatDB, Cellinker, Guide2Pharma, ICELLNET; PMID 24332029, 20959797]
3. IL18_receptor: [this subunit], IL18R1, IL18 [CellPhoneDB, ComplexPortal, PDB; PMID 37993714, 25500532, 14755292, 24115947, 35398099; PDB:4R6U, PDB:3wo4, PDB:3WO3, PDB:3WO4]

Subunit: IL18RAP